MCU: pathway-derived functional interactions
Reactome functional interaction network. Organism: Homo sapiens.

- MCU is functionally linked, without direction, to [same complex, shared input] MCUB, MICU1, MICU2, MICU3, SMDT1.